L-methionyl-tRNA(Leu) + H2O = tRNA(Leu) + L-methionine + H(+)
Rhea reaction RHEA:77535

Left side:
- L-methionyl-tRNA(Leu): GENERIC:18931; reactive part 3'-(L-methionyl)adenylyl group (CHEBI:78530)
- H2O [water]: CHEBI:15377; formula H2O, charge 0; SMILES O
Right side:
- tRNA(Leu): GENERIC:9613; reactive part AMP 3'-end residue (CHEBI:78442)
- L-methionine [L-methionine zwitterion]: CHEBI:57844; formula C5H11NO2S, charge 0; SMILES CSCC[C@H]([NH3+])C(=O)[O-]
- H(+) [hydron]: CHEBI:15378; formula H, charge 1; SMILES [H+]
Reaction SMILES (left to right): *P(=O)([O-])OC[C@H]1O[C@@H](N2C=NC3=C2N=CN=C3N)[C@H](O)[C@@H]1OC(=O)[C@@H]([NH3+])CCSC.[H]O[H]>>*P(=O)([O-])OC[C@H]1O[C@@H](N2C=NC3=C(N)N=CN=C32)[C@H](O)[C@@H]1O.CSCC[C@H]([NH3+])C(=O)[O-].[H+]
Status: approved, chemically balanced.

Enzymes curated in Swiss-Prot (3 proteins, 3 organisms):
- Homo sapiens (Human): LARS1, Leucine--tRNA ligase, cytoplasmic (Q9P2J5; physiological direction left-to-right; experimental; PMID:25051973)
- Mus musculus (Mouse): Lars1, Leucine--tRNA ligase, cytoplasmic (Q8BMJ2; physiological direction left-to-right; by similarity)
- Pongo abelii (Sumatran orangutan) (Pongo pygmaeus abelii): LARS1, Leucine--tRNA ligase, cytoplasmic (Q5R614; physiological direction left-to-right; by similarity)

Literature: PMID:25051973
